IMP biosynthesis via de novo pathway in Rippkaea orientalis (strain PCC 8801 / RF-1) (Cyanothece sp. (strain PCC 8801))

Class: Purine metabolism

Sub-pathway: 5-amino-1-(5-phospho-D-ribosyl)imidazole from N(2)-formyl-N(1)-(5-phospho-D-ribosyl)glycinamide
Step 2 of 2: Phosphoribosylformylglycinamidine cyclo-ligase, gene purM (PCC8801_3499), UniProt B7K0I0, EC 6.3.3.1
  2-formamido-N(1)-(5-O-phospho-beta-D-ribosyl)acetamidine + ATP = 5-amino-1-(5-phospho-beta-D-ribosyl)imidazole + ADP + phosphate + H(+) [RHEA:23032]
  Location: Cytoplasm
  Evidence for the pathway: by sequence model

Sub-pathway: 5-formamido-1-(5-phospho-D-ribosyl)imidazole-4-carboxamide from 5-amino-1-(5-phospho-D-ribosyl)imidazole-4-carboxamide (10-formyl THF route)
Step 1 of 1: Bifunctional purine biosynthesis protein PurH, gene purH (PCC8801_1316), UniProt B7K3N8, EC 2.1.2.3, 3.5.4.10
  (6R)-10-formyltetrahydrofolate + 5-amino-1-(5-phospho-beta-D-ribosyl)imidazole-4-carboxamide = 5-formamido-1-(5-phospho-D-ribosyl)imidazole-4-carboxamide + (6S)-5,6,7,8-tetrahydrofolate [RHEA:22192]
  IMP + H2O = 5-formamido-1-(5-phospho-D-ribosyl)imidazole-4-carboxamide [RHEA:18445]
  Evidence for the pathway: by sequence model

Sub-pathway: IMP from 5-formamido-1-(5-phospho-D-ribosyl)imidazole-4-carboxamide
Step 1 of 1: Bifunctional purine biosynthesis protein PurH, gene purH (PCC8801_1316), UniProt B7K3N8, EC 2.1.2.3, 3.5.4.10
  (6R)-10-formyltetrahydrofolate + 5-amino-1-(5-phospho-beta-D-ribosyl)imidazole-4-carboxamide = 5-formamido-1-(5-phospho-D-ribosyl)imidazole-4-carboxamide + (6S)-5,6,7,8-tetrahydrofolate [RHEA:22192]
  IMP + H2O = 5-formamido-1-(5-phospho-D-ribosyl)imidazole-4-carboxamide [RHEA:18445]
  Evidence for the pathway: by sequence model
